poliumoside
Rattus norvegicus, Comparative Toxicogenomics Database, MeSH C584242

Effects on cell and tissue processes:
- poliumoside results in increased negative regulation of cell population proliferation, in Aorta, Myocytes, Smooth Muscle, Cell Line (PMID 11509971)
